Organism: Mammalia
Source: CORUM 5.0

Subunits:
GHRH
GHRHR
GNAS
GNG2
Gnb1

Complex: GHRH-GHRHR-Gs complex